UMP biosynthesis via de novo pathway in Shewanella frigidimarina (strain NCIMB 400)

Class: Pyrimidine metabolism

Sub-pathway: (S)-dihydroorotate from bicarbonate
Step 3 of 3: Dihydroorotase, gene pyrC (Sfri_0589), UniProt Q087W5, EC 3.5.2.3
  (S)-dihydroorotate + H2O = N-carbamoyl-L-aspartate + H(+) [RHEA:24296]
  Cofactors: Zn(2+)
  Evidence for the pathway: by sequence model

Sub-pathway: orotate from (S)-dihydroorotate (quinone route)
Step 1 of 1: Dihydroorotate dehydrogenase (quinone), gene pyrD (Sfri_2220), UniProt Q081J9, EC 1.3.5.2
  (S)-dihydroorotate + a quinone = orotate + a quinol [RHEA:30187]
  Cofactors: FMN
  Location: Cell membrane; Peripheral membrane protein
  Function: Catalyzes the conversion of dihydroorotate to orotate with quinone as electron acceptor.
  Evidence for the pathway: by sequence model
